Organism: Homo sapiens
Category: Metabolite Pathway / Metabolic

## Description
Tetrakis(2-methoxyisobutylisocyanide)copper(I) tetrafluoroborate is a drug that is not metabolized by the human body as determined by current research and biotransformer analysis. Tetrakis(2-methoxyisobutylisocyanide)copper(I) tetrafluoroborate passes through the liver and is then excreted from the body mainly through the kidney.

## Proteins
Solute carrier organic anion transporter family member 1B1 (SLCO1B1, Q9Y6L6)

## Compounds and other labels in the diagram
Liver

## References
PMID 29126136, PMID 10358072, PMID 10601278, PMID 10644574

Pathway: Tetrakis(2-methoxyisobutylisocyanide)copper(I) tetrafluoroborate Drug Metabolism (SMP0130603, PW132271)